Phosphatidylcholine Biosynthesis PC(13D5/11D3) (SMP0030259, PW031141)

Organism: Homo sapiens
Category: Metabolite Pathway / Metabolic

Summary
Phosphatidylcholines (PC) are a class of phospholipids that incorporate a phosphocholine headgroup into a diacylglycerol backbone. They are the most abundant phospholipid in eukaryotic cell membranes and has both structural and signalling roles. In eukaryotes, there exist two phosphatidylcholine biosynthesis pathways: the Kennedy pathway and the methylation pathway. The Kennedy pathway begins with the direct phosphorylation of free choline into phosphocholine followed by conversion into CDP-choline and subsequently phosphatidylcholine. It is the major synthesis route in animals. The methylation pathway involves the 3 successive methylations of phosphatidylethanolamine to form phosphatidylcholine. The first reaction of the Kennedy pathway involves the cytosol-localized enzyme choline/ethanolamine kinase catalyzing the conversion of choline into phosphocholine. Second, choline-phosphate cytidylyltransferase, localized to the endoplasmic reticulum membrane, catalyzes the conversion of phosphocholine to CDP-choline. Last, choline/ethanolaminephosphotransferase catalyzes phosphatidylcholine biosynthesis from CDP-choline. It requires either magnesium or manganese ions as cofactors. A parallel Kennedy pathway forms phosphatidylethanolamine from ethanolamine - the only difference being a different enzyme, ethanolamine-phosphate cytidylyltransferase, catalyzing the second step. Phosphatidylethanolamine is also synthesized from phosphatidylserine in the mitochondrial membrane by phosphatidylserine decarboxylase. Phosphatidylethanolamine funnels into the methylation pathway in which phosphatidylethanolamine N-methyltransferase (PEMT) then catalyzes three sequential N-methylation steps to convert phosphatidylethanolamine to phosphatidylcholine. PEMT uses S-adenosyl-L-methionine as a methyl donor.

Steps
1. PS(13D5/11D3) => Carbon dioxide + PE(13D5/11D3); enzyme: Phosphatidylserine decarboxylase proenzyme (PISD)
2. PE(13D5/11D3) + S-Adenosylmethionine => S-Adenosylhomocysteine + PE-NMe(13D5/11D3); enzyme: Phosphatidylethanolamine N-methyltransferase (PEMT)
3. PE-NMe(13D5/11D3) + S-Adenosylmethionine => PE-NMe2(13D5/11D3) + S-Adenosylhomocysteine; enzyme: Phosphatidylethanolamine N-methyltransferase (PEMT); EC 2.1.1.71
4. PE-NMe2(13D5/11D3) + S-Adenosylmethionine => S-Adenosylhomocysteine + PC(13D5/11D3); enzyme: Phosphatidylethanolamine N-methyltransferase (PEMT); EC 2.1.1.71
5. Ethanolamine + Adenosine triphosphate => Adenosine diphosphate + Hydrogen Ion + O-Phosphoethanolamine; enzyme: Choline kinase alpha (CHKA); EC 2.7.1.82
6. Cytidine triphosphate + O-Phosphoethanolamine => CDP-Ethanolamine + Pyrophosphate; enzyme: Ethanolamine-phosphate cytidylyltransferase (PCYT2); EC 2.7.7.14
7. CDP-Ethanolamine + DG(13D5/11D3/0:0) => Cytidine monophosphate + PE(13D5/11D3); enzyme: Choline/ethanolaminephosphotransferase 1 (CEPT1)
8. Choline + Adenosine triphosphate => Adenosine diphosphate + Phosphorylcholine; enzyme: Choline kinase alpha (CHKA)
9. Cytidine triphosphate + Phosphorylcholine => CDP-Choline + Pyrophosphate; enzyme: Choline-phosphate cytidylyltransferase A (PCYT1A); EC 2.7.7.15
10. DG(13D5/11D3/0:0) + CDP-Choline => Cytidine monophosphate + PC(13D5/11D3) + Hydrogen Ion; enzyme: Choline/ethanolaminephosphotransferase 1 (CEPT1)

Proteins
Phosphatidylethanolamine N-methyltransferase (PEMT, Q9UBM1); Phosphatidylserine decarboxylase proenzyme (PISD, Q9UG56); Ethanolamine-phosphate cytidylyltransferase (PCYT2, Q99447); Choline/ethanolaminephosphotransferase 1 (CEPT1, Q9Y6K0); Choline kinase alpha (CHKA, P35790); Choline-phosphate cytidylyltransferase A (PCYT1A, P49585)

Metabolites
Adenosine diphosphate; Adenosine triphosphate; CDP-Choline; CDP-Ethanolamine; Carbon dioxide; Choline; Cytidine monophosphate; Cytidine triphosphate; DG(13D5/11D3/0:0); Ethanolamine; Hydrogen Ion; O-Phosphoethanolamine; PC(13D5/11D3); PE(13D5/11D3); PE-NMe(13D5/11D3); PE-NMe2(13D5/11D3); PS(13D5/11D3); Phosphorylcholine; Pyrophosphate; S-Adenosylhomocysteine; S-Adenosylmethionine

References
PMID 19915674, PMID 22791820, PMID 10893425, PMID 24387990, PMID 24387991, PMID 7918629, PMID 9083101, PMID 14702039